Genome-Wide RNA-Sequencing Reveals Massive Circular RNA Expression Changes of the Neurotransmission Genes in the Rat Brain after Ischemia–Reperfusion
Genome-Wide RNA-Sequencing Reveals Massive Circular RNA Expression Changes of the Neurotransmission Genes in the Rat Brain after Ischemia–Reperfusion. Ivan B. Filippenkov, et al. Genes (Basel). 2021 Dec;12(12):1870. PMC8701796, F6

The circRNA–miRNA–mRNA regulatory network for DECs and DEGs, associated with the signaling pathway ‘glutamatergic synapse’. The network was constructed using Cytoscape 3.8.2 software. The nodes are designated the mRNAs or circRNAs. Each line connecting the nodes indicates the interaction of the corresponding mRNAs and circRNAs with common miRNAs. Accordingly, a different number of lines connecting the nodes indicates a different number of miRNAs, for the interaction with which circRNAs and mRNAs compete. The cut-off for circRNA-expression changes was 1.50. Only those circRNAs whose Padj < 0.05 were selected for analysis.

Possible Homo sapiens genes, matched automatically to the figure's text: PRKCG, GNB3, PRKACA, SHANK2, GNAI3, GNB4, GRM3, GNB1, TRPC1, HOMER1, SHANK1, GNG5, GNAI2, GLUL
